Automatic matches of the figure's words to Homo sapiens gene names (unchecked): GIP, NF1, MTOR, CDK5, CDC42

Caption: Left: The 5-HT6 receptor binds to several proteins of the mammalian target of rapamycin complex 1 (mTORC1) pathway, including mTOR itself and the Ras GTPase-activating protein (Ras-GAP) neurofibromin 1 (NF1). Physical association of NF1 with the receptor strongly enhances constitutive activation of the Gs–adenylyl cyclase pathway by the receptor. Middle: The receptor activates the cyclin-dependent kinase 5 (Cdk5)–Cdc42 signaling pathway in an agonist-independent manner to promote the initiation of neurite growth. Dissociation of the 5-HT6 receptor–Cdk5 complex allows the recruitment of G-protein-regulated inducer of neurite outgrowth 1 (GPRIN1) by the receptor (right panel), which mediates constitutive activation of the Gs–adenylyl cyclase–protein kinase A (PKA) pathway, thereby promoting neurite elongation and branching. *Constitutively active receptor. PI3K, phosphatidylinositol 3-kinase; Ser, serine.
Paper: Novel and atypical pathways for serotonin signaling. Joël Bockaert, et al. Fac Rev. 2021;10:52. PMC8204760, F4
Pathway figure: Constitutive activation of 5-HT6 receptors by different GPCR-interacting proteins (GIPs)
